Reaction: alpha-D-glucosamine 6-phosphate = N-acetyl-D-mannosamine 1-phosphate
Not balanced or not checked.

The same reaction in each source database:
- ModelSEED: N-Acetyl-D-glucosamine1-phosphate = D-Glucosamine phosphate

Names: Phosphoacetylglucosamine mutase; PCM1_2

Source identifiers: ModelSEED rxn30178
MetaNetX MNXR179154
